Organism: Homo sapiens

Regulation collected from pathway and interaction resources:
1. AR (Androgen receptor) regulates transcription of [this gene product] [HTRIdb; PMID 20610535]
2. E2F4 (Transcription factor E2F4) regulates transcription of [this gene product] [HTRIdb; PMID 17531812]
3. Transcription factors without a cited paper, each regulates transcription of [this gene product]: ESR2 [TFe, DoRothEA confidence A]

Intercellular roles and location: cell surface, extracellular, intracellular, plasma membrane transmembrane, receptor, transmembrane, transmembrane predicted

Target: COLEC12
Identifier: Q5KU26
Protein name: Collectin-12